putrescine biosynthesis I

Organism: Homo sapiens
Source: HumanCyc (gene list; steps from MetaCyc)

Identifier: PWY-40
Pathway class: Putrescine Biosynthesis
Part of: superpathway of polyamine biosynthesis I; superpathway of putrescine biosynthesis
Linked pathways: putrescine -> spermidine biosynthesis I
Expected taxonomic range: Vertebrata; Bacteria

Reaction steps:
1. L-arginine + H+ => agmatine + CO2 (EC 4.1.1.19; ARGDECARBOX-RXN; location: periplasm (sensu Gram-negative Bacteria), cytosol)
   enzyme: arginine decarboxylase, encoded by ADC
2. agmatine + H2O => putrescine + urea (EC 3.5.3.11; AGMATIN-RXN)
   enzyme: agmatinase, encoded by AGMAT; located in mitochondrion

Genes (2): AZIN2, AGMAT
